Lipoic acid metabolism

Organism: Neospora caninum Liverpool
Source: Library of Apicomplexan Metabolic Pathways (LAMP)

Lipoic acid is an essential cofactor of dehydrogenase enzymes, mainly the E2 subunit of pyruvate dehydrogenase, branched-chain keto-acid dehydrogenase and 2-oxoglutarate dehydrogenase complexes. Lipoic acid is an organic sulphur compound derived from the 8-carbon fatty acid, octanoic acid. In most eukaryotes, lipoic acid is synthesised in mitochondrion and it is consistent with the localisation of above mentioned three complexes in mitochondria. In apicomplexan parasites, pyruvate dehydrogenase complex is localised in the plastid organelle, apicoplast. As the de novo fatty acid biosynthesis via FAS II pathway (fatty acid biosynthesis in the apicoplast) occurs in apicoplast, it is possible to suggest that these apicomplexans can de novo synthesise lipoic acid in the apicoplast. Although other dehydrogenases are located in mitochondria, de novo fatty acid biosynthesis does not take place in apicomplexan mitochondrion. The work by Crawford et al in T. gondii demonstrated that lipoylation of mitochondrial proteins is reduced when the parasites are grown in lipoic acid-deficient medium and no effect was seen with lipoylation of apicoplast proteins. This effect in mitochondrion has also shown to be reversed with exogenous lipoic acid supply [1]. This clearly shows that apicoplast synthesises lipoic acid de novo, whereas mitochondrion salvages it from host. The orthologs of all proteins annotated to this pathway in T. gondii are present in Neospora caninum genome. The plasma membrane and mitochondrial transporter which are involved in lipoic acid salvage and mitochondrial localisation are not yet identified in either T. gondii or N. caninum genomes. The lipoic acid metabolism pathway for Plasmodium falciparum in MPMP is identical to T. gondii pathway and pathway for N. caninum here.

Sources and fates of metabolites:
- substrate Octanoyl-ACP, from Fatty acid biosynthesis in the apicoplast
- product ACP, used in Fatty acid biosynthesis in the apicoplast
- substrate Sulfur, from Host
- product 5'-deoxyadenosine, used in Purine metabolism
- substrate S-adenosylmethionine, from Methionine metabolism
- product L-methionine, used in Methionine metabolism
- substrate Lipoic acid, from Host

Enzymes:
- E2-subunit KADH; EC Number: 1.2.4.2; Gene id: NCLIV_018800
- E2-subunit PDH; EC Number: 2.3.1.12; Gene id: NCLIV_044290
- Lipoyl (octanoyl)-ACP:protein N-lipoyl (octanoyl) transferase; EC Number: 2.3.1.181; Gene id: NCLIV_058320
- Lipoate-protein ligase; EC Number: 2.7.7.63; Gene id: NCLIV_035300
- Lipoic acid synthase; EC Number: 2.8.1.8; Gene id: NCLIV_046560
